Organism: Homo sapiens
EC: 3.4.24.80
Location: Melanosome; Membrane; Single-pass type I membrane protein (Potential)
General function: Involved in metalloendopeptidase activity
Specific function: Seems to specifically activate progelatinase A. May thus trigger invasion by tumor cells by activating progelatinase A on the tumor cell surface
Domains: Hemopexin (PF00045), Peptidase_M10 (PF00413), PG_binding_1 (PF01471), DUF3377 (PF11857)

Associated metabolites:
Calcium; Marimastat (PMID 10852638, 10669951)

Gene Ontology:
Component: extracellular region part; extracellular matrix
Function: binding; peptidase activity; peptidase activity, acting on l-amino acid peptides; metallopeptidase activity; endopeptidase activity; metalloendopeptidase activity; metal ion binding; cation binding; transition metal ion binding; zinc ion binding; hydrolase activity; calcium ion binding; ion binding; catalytic activity
Process: proteolysis; protein metabolic process; macromolecule metabolic process; metabolic process

References:
PMID 14702039, PMID 15489334, PMID 17081065, PMID 8015608, PMID 7721107, PMID 7708715, PMID 7649159, PMID 8706726, PMID 8804434, PMID 9724659

Protein: Matrix metalloproteinase-14 (gene MMP14, UniProt P50281, HMDBP02912, locus 14q11-q12); also called MMP-14, MMP-X1, MT-MMP 1, MT1-MMP, MT1MMP, MTMMP1, Membrane-type matrix metalloproteinase 1, Membrane-type-1 matrix metalloproteinase